Ribulose-phosphate 3-epimerase (rpe, UniProt Q640W5)

Organism: not recorded
Cofactors: Zinc (II) ion
EC: 5.1.3.1

Reactions catalysed:
Xylulose 5-phosphate <=> D-Ribulose 5-phosphate